HAMP: innate immunity interactions
Curated in InnateDB. Organism: Homo sapiens.

- GATA4 interacts with HAMP (transcriptional regulation; HAMP dna). electrophoretic mobility supershift assay, hepatocyte, hepatoma cell line, PMID 21609320; electrophoretic mobility supershift assay, epithelial cell, hepatoma cell line, PMID 21971825; chromatin immunoprecipitation assay, epithelial cell, hepatoma cell line, PMID 21971825
- GATA6 interacts with HAMP (transcriptional regulation; HAMP dna). electrophoretic mobility supershift assay, epithelial cell, hepatoma cell line, PMID 21971825; chromatin immunoprecipitation assay, epithelial cell, hepatoma cell line, PMID 21971825